EC 3.2.1.52: beta-N-acetylhexosaminidase (BRENDA) (part 14 of 23)
Reaction: hydrolysis of terminal non-reducing N-acetyl-D-hexosamine residues in N-acetyl-beta-D-hexosaminides

kcat/KM:
- 0.0028 mM-1 s-1 for 3-fluoro-4-nitrophenyl N-acetyl-beta-D-galactosaminide (mutant enzyme D148N, at pH 7.4 and 37°C); Homo sapiens [Alteen 2016]
- 0.006 mM-1 s-1 for N-acetylglucosaminyl-beta-1,2-Man (mutant W876A, pH 7.5, 37°C); Streptococcus pneumoniae [Jiang 2011]
- 0.0065 mM-1 s-1 for N-acetylglucosaminyl-beta-1,2-Man (mutant W443A, pH 7.5, 37°C); Streptococcus pneumoniae [Jiang 2011]
- 0.007 mM-1 s-1 for N-acetylglucosaminyl-beta-1,2-Man (mutant W443A/W876A, pH 7.5, 37°C); Streptococcus pneumoniae [Jiang 2011]
- 0.0136 mM-1 s-1 for 3-fluoro-4-nitrophenyl N-acetyl-beta-D-galactosaminide (mutant enzyme D148A, at pH 7.4 and 37°C); Homo sapiens [Alteen 2016]
- 0.018 mM-1 s-1 for 4-nitrophenyl N-acetyl-beta-D-glucosaminide (mutant W443A, pH 7.5, 37°C); Streptococcus pneumoniae [Jiang 2011]
- 0.022 mM-1 s-1 for 4-nitrophenyl N-acetyl-beta-D-glucosaminide (mutant Y914A, pH 7.5, 37°C); Streptococcus pneumoniae [Jiang 2011]
- 0.024 mM-1 s-1 for N-acetylglucosaminyl-beta-1,2-Man (catalytic domain GH20-1, pH 7.5, 37°C); Streptococcus pneumoniae [Jiang 2011]
- 0.044 mM-1 s-1 for 4-nitrophenyl N-acetyl-beta-D-glucosaminide (mutant W443A/W876A, pH 7.5, 37°C); Streptococcus pneumoniae [Jiang 2011]
- 0.078 mM-1 s-1 for N-acetylglucosaminyl-beta-1,2-Man (catalytic domain GH20-2, pH 7.5, 37°C); Streptococcus pneumoniae [Jiang 2011]
- 0.09 mM-1 s-1 for 4-nitrophenyl N-acetyl-beta-D-glucosaminide (mutant W443F, pH 7.5, 37°C); Streptococcus pneumoniae [Jiang 2011]
- 0.22 mM-1 s-1 for 4-nitrophenyl N-acetyl-beta-D-galactosaminide (at pH 6.0 and 37°C); Stackebrandtia nassauensis [Wang 2019]
- 0.25 mM-1 s-1 for 4-nitrophenyl N-acetyl-beta-D-glucosaminide (mutant Y482A, pH 7.5, 37°C); Streptococcus pneumoniae [Jiang 2011]
- 0.26 mM-1 s-1 for 4-nitrophenyl N-acetyl-beta-D-galactosaminide (mutant enzyme H92A, at pH 7.4 and 37°C); Homo sapiens [Alteen 2016]
- 0.37 mM-1 s-1 for 4-nitrophenyl N-acetyl-beta-D-glucosaminide (at pH 6.0 and 37°C); Stackebrandtia nassauensis [Wang 2019]
- 0.4 mM-1 s-1 for 4-nitrophenyl N-acetyl-beta-D-glucosaminide (mutant E361A, pH 7.5, 37°C); Streptococcus pneumoniae [Jiang 2011]
- 0.41 mM-1 s-1 for 4-nitrophenyl 2-deoxy-2-trifluoroacetamido-beta-D-galactopyranoside (wild type enzyme, at pH 7.4 and 37°C); Homo sapiens [Alteen 2016]
- 0.44 mM-1 s-1 for 4-nitrophenyl N-acetyl-beta-D-glucosaminide (mutant Y482F, pH 7.5, 37°C); Streptococcus pneumoniae [Jiang 2011]
- 0.51 mM-1 s-1 for 4-nitrophenyl N-acetyl-beta-D-glucosaminide (mutant W876A, pH 7.5, 37°C); Streptococcus pneumoniae [Jiang 2011]
- 0.645 mM-1 s-1 for N-acetylglucosaminyl-beta-1,2-Man (construct of StrH covering GH20-1, the linker and GH20-2, pH 7.5, 37°C); Streptococcus pneumoniae [Jiang 2011]
- 0.75 mM-1 s-1 for 4-nitrophenyl N-acetyl-beta-D-glucosaminide (mutant W876F, pH 7.5, 37°C); Streptococcus pneumoniae [Jiang 2011]
- 0.835 mM-1 s-1 for 4-nitrophenyl N-acetyl-beta-D-glucosaminide (wild type enzyme, at pH 7.4 and 37°C); Homo sapiens [Alteen 2016]
- 1.5 mM-1 s-1 for 4-nitrophenyl N-acetyl-beta-D-glucosaminide (catalytic domain GH20-1, pH 7.5, 37°C); Streptococcus pneumoniae [Jiang 2011]
- 1.6 mM-1 s-1 for 4-nitrophenyl beta-N-acetyl-D-glucosaminide (pH 4.0, 60°C); Saccharolobus solfataricus [Ferrara 2014]
- 1.6 mM-1 s-1 for 4-nitrophenyl N-acetyl-beta-D-glucosaminide (pH 4.0, 60°C); Saccharolobus solfataricus [Ferrara 2014]
- 1.817 mM-1 s-1 for 3-fluoro-4-nitrophenyl N-acetyl-beta-D-glucosaminide (wild type enzyme, at pH 7.4 and 37°C); Homo sapiens [Alteen 2016]
- 11.4 mM-1 s-1 for 4-nitrophenyl beta-D-glucopyranoside (pH 4.0, 60°C); Saccharolobus solfataricus [Ferrara 2014]
- 11.52 mM-1 s-1 for 4-nitrophenyl N-acetyl-beta-D-galactosaminide (mutant enzyme E149A, at pH 7.4 and 37°C); Homo sapiens [Alteen 2016]
- 11.783 mM-1 s-1 for 3-fluoro-4-nitrophenyl N-acetyl-beta-D-galactosaminide (wild type enzyme, at pH 7.4 and 37°C); Homo sapiens [Alteen 2016]
- 13.75 mM-1 s-1 for 3-fluoro-4-nitrophenyl N-acetyl-beta-D-galactosaminide (mutant enzyme E149A, at pH 7.4 and 37°C); Homo sapiens [Alteen 2016]
- 160.5 mM-1 s-1 for 4-nitrophenyl N-acetyl-beta-D-glucosaminide (wild type enzyme, at pH 5.0 and 25°C); Aspergillus versicolor [Bojarova 2019]
- 1676 mM-1 s-1 for 4-methylumbelliferyl N-acetyl-beta-D-glucosaminide (mutant W490A, pH 7.0, 25°C); Ostrinia furnacalis [Liu 2011]
- 18.167 mM-1 s-1 for 4-nitrophenyl N-acetyl-beta-D-galactosaminide (wild type enzyme, at pH 7.4 and 37°C); Homo sapiens [Alteen 2016]
- 2 mM-1 s-1 for 4-nitrophenyl N-acetyl-beta-D-glucosaminide (construct of StrH covering GH20-1, and the linker, pH 7.5, 37°C); Streptococcus pneumoniae [Jiang 2011]
- 2.1 mM-1 s-1 for 4-methylumbelliferyl N-acetyl-beta-D-glucosaminide (mutant W448A, pH 7.0, 25°C); Ostrinia furnacalis [Liu 2011]
- 2.65 mM-1 s-1 for 4-nitrophenyl 2-deoxy-2-difluoroacetamido-beta-D-galactopyranoside (wild type enzyme, at pH 7.4 and 37°C); Homo sapiens [Alteen 2016]
- 22 mM-1 s-1 for 4-nitrophenyl N-acetyl-beta-D-glucosaminide (construct of StrH covering GH20-1, the linker and GH20-2, pH 7.5, 37°C); Streptococcus pneumoniae [Jiang 2011]
- 240 mM-1 s-1 for chitobiose (mutant W490A, pH 7.0, 25°C); Ostrinia furnacalis [Liu 2011]
- 2669 mM-1 s-1 for 4-nitrophenyl 2-acetamido-2-deoxy-beta-D-glucopyranoside (pH 3.0, 20°C); Penicillium oxalicum [Ryslava 2011]
- 2675 mM-1 s-1 for chitobiose (mutant V327G, pH 7.0, 25°C); Ostrinia furnacalis [Liu 2011]
- 2700 mM-1 s-1 for 4-methylumbelliferyl N-acetyl-beta-D-glucosaminide (mutant V327G, pH 7.0, 25°C); Ostrinia furnacalis [Liu 2011]
- 3.3 mM-1 s-1 for 4-methylumbelliferyl N-acetyl-beta-D-glucosaminide (mutant H433A, pH 7.0, 25°C); Ostrinia furnacalis [Liu 2011]
- 3.8 mM-1 s-1 for 4-methylumbelliferyl N-acetyl-beta-D-glucosaminide (mutant W448F, pH 7.0, 25°C); Ostrinia furnacalis [Liu 2011]
- 3324 mM-1 s-1 for 4-methylumbelliferyl N-acetyl-beta-D-glucosaminide (mutant E328Q, pH 7.0, 25°C); Ostrinia furnacalis [Liu 2011]
- 3428 mM-1 s-1 for chitobiose (wild-type, pH 7.0, 25°C); Ostrinia furnacalis [Liu 2011]
- 3708 mM-1 s-1 for 4-methylumbelliferyl N-acetyl-beta-D-glucosaminide (mutant E328A, pH 7.0, 25°C); Ostrinia furnacalis [Liu 2011]
- 4.9 mM-1 s-1 for 4-methylumbelliferyl N-acetyl-beta-D-glucosaminide (pH 4.0, 60°C); Saccharolobus solfataricus [Ferrara 2014]
- 4.98 mM-1 s-1 for 4-nitrophenyl 2-deoxy-2-fluoroacetamido-beta-D-galactopyranoside (wild type enzyme, at pH 7.4 and 37°C); Homo sapiens [Alteen 2016]
- 4063 mM-1 s-1 for 4-methylumbelliferyl N-acetyl-beta-D-glucosaminide (wild-type, pH 7.0, 25°C); Ostrinia furnacalis [Liu 2011]
- 45.2 mM-1 s-1 for 4-nitrophenyl N-acetyl-beta-D-glucosaminide (recombinant enzyme, at pH 5.0 and 25°C); Aspergillus versicolor [Bojarova 2019]
- 460 mM-1 s-1 for 4-nitrophenyl N-acetyl-beta-D-glucosaminide (at pH 8.0 and 25°C); uncultured Actinomycetales bacterium [Jamek 2018]
- 490.7 mM-1 s-1 for 4-nitrophenyl tri-N-acetyl-beta-D-chitotriose (pH 7.5, 70°C, recombinant enzyme); Thermotoga neapolitana [Choi 2009]
- 5 mM-1 s-1 for 4-nitrophenyl N-acetyl-beta-D-glucosaminide (mutant Y914F, pH 7.5, 37°C); Streptococcus pneumoniae [Jiang 2011]
- 5.8 mM-1 s-1 for 4-nitrophenyl N-acetyl-beta-D-glucosaminide (catalytic domain GH20-2, pH 7.5, 37°C); Streptococcus pneumoniae [Jiang 2011]
- 501.2 mM-1 s-1 for 4-nitrophenyl di-N-acetyl-beta-D-chitobiose (pH 7.5, 70°C, recombinant enzyme); Thermotoga neapolitana [Choi 2009]
- 505.7 mM-1 s-1 for 4-nitrophenyl tri-N-acetyl-beta-D-chitotriose (pH 7.5, 70°C, recombinant enzyme); Thermotoga maritima MSB8 [Choi 2009]
- 538 mM-1 s-1 for 4-nitrophenyl di-N-acetyl-beta-D-chitobiose (pH 7.5, 70°C, recombinant enzyme); Thermotoga maritima MSB8 [Choi 2009]
- 6.3 mM-1 s-1 for 4-nitrophenyl N-acetyl-beta-D-glucosaminide (construct of StrH covering the linker and GH20-2, pH 7.5, 37°C); Streptococcus pneumoniae [Jiang 2011]
- 695 mM-1 s-1 for 4-nitrophenyl 2-acetamido-2-deoxy-beta-D-galactopyranoside (pH 3.0, 20°C); Penicillium oxalicum [Ryslava 2011]
- 7.8 mM-1 s-1 for 4-nitrophenyl N-acetyl-beta-D-glucosaminide (mutant C469Y, pH 7.5, 37°C); Streptococcus pneumoniae [Jiang 2011]
- 759.4 mM-1 s-1 for 4-nitrophenyl N-acetyl-beta-D-glucosamine (pH 7.5, 70°C, recombinant enzyme); Thermotoga neapolitana [Choi 2009]
- 8.47 mM-1 s-1 for 4-nitrophenyl N-acetyl-beta-D-galactosaminide (mutant enzyme E149Q, at pH 7.4 and 37°C); Homo sapiens [Alteen 2016]
- 860 mM-1 s-1 for 4-methylumbelliferyl N-acetyl-beta-D-glucosamine (pH 3.0, 20°C); Penicillium oxalicum [Ryslava 2011]
- 879.3 mM-1 s-1 for 4-nitrophenyl N-acetyl-beta-D-glucosamine (pH 7.5, 70°C, recombinant enzyme); Thermotoga maritima MSB8 [Choi 2009]
- 9.9 mM-1 s-1 for 4-methylumbelliferyl beta-D-glucopyranoside (pH 4.0, 60°C); Saccharolobus solfataricus [Ferrara 2014]
- 96.6 mM-1 s-1 for 4-nitrophenyl N-acetyl-beta-D-glucosaminide (at pH 8.0 and 25°C); uncultured Bacteroidetes bacterium [Jamek 2018]

Specific activity:
- 57.9 U/mg. One unit of enzyme activity was defined as the amount of enzyme which released 0.01 absorbance at 405 nm; Palythoa caribaeorum [Souza 2008]
- assay described, enzyme activity measured in homogenates of 10 to 15 male and female flies before and after sucrose meals, monitoring by spectroscopy, values of relative activity shown; Phlebotomus papatasi [Jacobson 2007]
- no specific activity on N-acetyl-alpha-D-glucosamine and N-acetyl-alpha-D-galactosamine at pH 4.4 and 37°C; Trichinella spiralis [Bruce 2006]
- reaction velocities for continuous based assays determined by monitoring the liberation of 4-nitrophenolate; Homo sapiens, Bacteroides thetaiotaomicron [Scaffidi 2007]
- 0.0000085 µmol/min/mg (substrate: pyridylamino-glycoside A); Trichoderma harzianum [Koga 1991]
- 0.00002 µmol/min/mg (p-nitrophenyl-beta-D-mannose, pH 4.4, 37°C); Trichinella spiralis [Bruce 2006]
- 0.00007 µmol/min/mg (p-nitrophenyl-beta-D-glucose, pH 4.4, 37°C); Trichinella spiralis [Bruce 2006]
- 0.00024 µmol/min/mg (p-nitrophenyl-alpha-D-xylose, pH 4.4, 37°C); Trichinella spiralis [Bruce 2006]
- 0.00028 µmol/min/mg (p-nitrophenyl-beta-D-fucose, pH 4.4, 37°C); Trichinella spiralis [Bruce 2006]
- 0.00032 µmol/min/mg (p-nitrophenyl-beta-D-galactose, pH 4.4, 37°C); Trichinella spiralis [Bruce 2006]
- 0.00033 µmol/min/mg (p-nitrophenyl-beta-D-xylose, pH 4.4, 37°C); Trichinella spiralis [Bruce 2006]
- 0.00042 µmol/min/mg (N,N,N-triacetylchitotriose, pH 4.4, 37°C); Trichinella spiralis [Bruce 2006]
- 0.00043 µmol/min/mg (p-nitrophenyl-alpha-D-mannose, pH 4.4, 37°C); Trichinella spiralis [Bruce 2006]
- 0.00046 µmol/min/mg (p-nitrophenyl-alpha-D-fucose, pH 4.4, 37°C); Trichinella spiralis [Bruce 2006]
- 0.00066 µmol/min/mg (p-nitrophenyl-beta-D-glucuoronide, pH 4.4, 37°C); Trichinella spiralis [Bruce 2006]
- 0.00079 µmol/min/mg (N,N-diacetylchitobiose, pH 4.4, 37°C); Trichinella spiralis [Bruce 2006]
- 0.0012-0.0025 µmol/min/mg (substrate: 4-methylumbelliferyl-2-acetamido-2-deoxy-beta-D-glucopyranoside-6-sulfate); Homo sapiens [Den Tandt 1991]
- 0.0014 µmol/min/mg (substrate: pyridylamino-glycoside C); Trichoderma harzianum [Koga 1991]
- 0.0018 µmol/min/mg (4-methylumbelliferyl-N-acetyl-beta-D-glucosamine-6-sulphate, pH 4.4, 37°C); Trichinella spiralis [Bruce 2006]
- 0.00185 µmol/min/mg (p-nitrophenyl-alpha-D-glucose, pH 4.4, 37°C); Trichinella spiralis [Bruce 2006]
- 0.0024-0.01 µmol/min/mg (light lysosomal fraction, I-cell); Homo sapiens [Miller 1993]
- 0.003 µmol/min/mg (GlcNAcbeta(1-4)GlcNAcbeta(1-4)GlcNAc-2-pyridylaminoside, desalted enzyme at pH 5.5 and 37°C); Spodoptera frugiperda [Tomiya 2006]
- 0.0032-0.008 µmol/min/mg (light lysosomal fraction, normal); Homo sapiens [Miller 1993]
- 0.0033-0.0066 µmol/min/mg (light lysosomal fraction, Pseudo-Hurler); Homo sapiens [Miller 1993]
- 0.00396 µmol/min/mg (4-methylumbelliferyl-N-acetyl-beta-D-galactosamine, pH 4.4, 37°C); Trichinella spiralis [Bruce 2006]
- 0.0051-0.0079 µmol/min/mg (heavy lysosomal fraction, I-cell); Homo sapiens [Miller 1993]
- 0.0061-0.0075 µmol/min/mg (heavy lysosomal fraction, Pseudo-Hurler); Homo sapiens [Miller 1993]
- 0.0061-0.0211 µmol/min/mg (heavy lysosomal fraction, normal); Homo sapiens [Miller 1993]
- 0.00832 µmol/min/mg (4-methylumbelliferyl-N-acetyl-beta-D-glucosamine, pH 4.4, 37°C); Trichinella spiralis [Bruce 2006]
- 0.01199 µmol/min/mg (p-nitrophenyl-N-acetyl-beta-D-galactosamine, pH 4.4, 37°C); Trichinella spiralis [Bruce 2006]
- 0.0126 µmol/min/mg (2-O(2-acet-aminido-2-deoxy-beta-D-glucopyranosyl)-D-mannose, pH 4.4, 37°C); Trichinella spiralis [Bruce 2006]
- 0.017 µmol/min/mg (crude extract); Ostrinia furnacalis [Yang 2008]
- 0.02908 µmol/min/mg (p-nitrophenyl-N-acetyl-beta-D-glucosamine, pH 4.4, 37°C); Trichinella spiralis [Bruce 2006]
- 0.03 µmol/min/mg (N-acetylhexosaminidase, substrate: p-nitrophenyl-beta-2-acetamido-2-deoxy-D-galactopyranoside); Rattus norvegicus, Bos taurus [Frohwein 1967]
- 0.035 µmol/min/mg (GlcNAcbeta(1-2)Manalpha(1-6)[GlcNAcbeta(1-2)Manalpha(1-3)]Manbeta(1-4)GlcNAcbeta(1-4)GlcNAc-2-pyridylaminoside, desalted enzyme at pH 5.5 and 37°C); Spodoptera frugiperda [Tomiya 2006]
- 0.067-0.117 µmol/min/mg (substrate: p-nitrophenyl-beta-N-acetyl-D-glucosaminide); Limulus polyphemus [Jain 1977]
- 0.123 µmol/min/mg (substrate: 4-methylumbelliferyl-beta-N-acetylglucosaminide, brain enzyme type S); Homo sapiens [Potier 1979]
- 0.16 µmol/min/mg (recombinant enzyme, substrate: 4-methylumbelliferyl-6-sulfo-N-acetyl-beta-D-glucosaminide); Homo sapiens [Akeboshi 2007]
- 0.22 µmol/min/mg (N-acetylhexosaminidase, substrate: p-nitrophenyl-beta-2-acetamido-2-deoxy-D-glucopyranoside); Rattus norvegicus, Bos taurus [Frohwein 1967]
- 0.28 µmol/min/mg (recombinant enzyme, substrate: 4-methylumbelliferyl-N-acetyl-beta-D-glucosaminide); Homo sapiens [Akeboshi 2007]
- 0.447 µmol/min/mg (substrate: 4-methylumbelliferyl-beta-N-acetylglucosaminide, liver enzyme type S); Homo sapiens [Potier 1979]
- 0.63 µmol/min/mg; Bos taurus [Khar 1977]
- 0.75 µmol/min/mg (substrate: p-nitrophenyl-beta-2-acetamido-2-deoxy-D-glucopyranoside, colonic mucosa, form I); Rattus norvegicus [Mian 1979]
- 0.88 µmol/min/mg (substrate: p-nitrophenyl-beta-2-acetamido-2-deoxy-D-glucopyranoside, colonic mucosa, form A); Rattus norvegicus [Mian 1979]
- 0.91 µmol/min/mg (substrate: pyridylamino-glycoside B); Trichoderma harzianum [Koga 1991]
- 0.926 µmol/min/mg (substrate: p-nitrophenyl-beta-2-acetamido-2-deoxy-D-glucopyranoside); Acremonium persicinum [Eriquez 1979]
- 0.94 µmol/min/mg (substrate: p-nitrophenyl-beta-2-acetamido-2-deoxy-D-glucopyranoside, colonic mucosa, form B); Rattus norvegicus [Mian 1979]
- 0.97 µmol/min/mg (pool III); Streptomyces sp. [Trimble 1982]
- 1 µmol/min/mg (pool I); Streptomyces sp. [Trimble 1982]
- 1.05 µmol/min/mg (pool II); Streptomyces sp. [Trimble 1982]
- 1.227 µmol/min/mg (4-methylumbelliferyl-beta-D-glucosaminide); Trichomonas vaginalis [Sanon 2005]
- 1.4 µmol/min/mg (vegetative enzyme); Dictyostelium discoideum [Dimond 1974]
- 1.43 µmol/min/mg (substrate: p-nitrophenyl-beta-2-acetamido-2-deoxy-D-glucopyranoside, form A); Bos taurus [Kitchen 1985]
- 1.78 µmol/min/mg (substrate: p-nitrophenyl-beta-2-acetamido-2-deoxy-D-glucopyranoside, colonic tumor, form A); Rattus norvegicus [Mian 1979]
- 1.84 µmol/min/mg (purified protein); Bos taurus [Gao 2001]
- 1.97 µmol/min/mg (substrate: p-nitrophenyl-beta-2-acetamido-2-deoxy-D-glucopyranoside, colonic tumor, form B); Rattus norvegicus [Mian 1979]
- 10.11 µmol/min/mg (isoenzyme I); Capsicum annuum [Jagadeesh 2002]
- 101.9 µmol/min/mg (substrate: p-nitrophenyl-2-acetamido-2-deoxy-beta-D-glucopyranoside); Canavalia ensiformis [Li 1970]
- 102 µmol/min/mg; Trichoderma harzianum [Koga 1991]
- 11.7 µmol/min/mg (substrate: p-nitrophenyl-beta-2-acetamido-2-deoxy-D-glucopyranoside); Geobacillus stearothermophilus [Sakai 1994]
- 1149.7 µmol/min/mg (with 4-nitrophenyl N-acetyl-beta-D-glucosaminide as substrate, at pH 5.5 and 60°C); Streptomyces alfalfae [Lv 2019]
- 12 µmol/min/mg (substrate: p-nitrophenyl-beta-2-acetamido-2-deoxy-D-glucopyranoside); Streptomyces sp. [Iwamoto 1987]
- 12.9 µmol/min/mg (pH 5.0, 37°C); Carica papaya [Chen 2011]
- 123000 µmol/min/mg (substrate: p-nitrophenyl-beta-2-acetamido-2-deoxy-D-glucopyranoside); Penaeus japonicus [Koga 1996]
- 126 µmol/min/mg (substrate: p-nitrophenyl-beta-2-acetamido-2-deoxy-D-glucopyranoside); Penicillium oxalicum [Yamamoto 1985]
- 13.4 µmol/min/mg (beta-NAHA-II, substrate: p-nitrophenyl-beta-2-acetamido-2-deoxy-D-glucopyranoside); Pisum sativum [Harley 1987]
- 130 µmol/min/mg (hexosaminidase I2, substrate: 4-methylumbelliferyl-2-acetamido-2-deoxy-beta-D-glucopyranoside); Homo sapiens [Dewji 1986]
- 14.2 µmol/min/mg (low molecular weight form EII, substrate: p-nitrophenyl-beta-2-acetamido-2-deoxy-D-galactopyranoside); Mucor fragilis [Yamamoto 1986]
- 14.27 µmol/min/mg; Stachybotrys elegans [Taylor 2002]
- 15.85 µmol/min/mg (substrate: N,N-diacetylchitobiose); Cupiennius salei [Mommsen 1980]
- 150 µmol/min/mg (hexosaminidase A, substrate: 4-methylumbelliferyl-2-acetamido-2-deoxy-beta-D-glucopyranoside); Homo sapiens [Dewji 1986]
- 162.3 µmol/min/mg (substrate: p-nitrophenyl-beta-2-acetamido-2-deoxy-D-glucopyranoside); Escherichia coli [Yem 1976]
- 170 µmol/min/mg (isoform Am2446, with 4-nitrophenyl N-acetyl-beta-D-glucosaminide as substrate, at pH 6.5 and 37°C); Akkermansia muciniphila [Wang 2018]
- 18.1 µmol/min/mg (substrate: p-nitrophenyl-beta-2-acetamido-2-deoxy-D-glucopyranoside, form B); Bos taurus [Verpoorte 1972]
- 184.2 µmol/min/mg (substrate: p-nitrophenyl-beta-2-acetamido-2-deoxy-D-glucopyranoside); Prunus serotina [Poulton 1985]
- 186 µmol/min/mg (substrate: p-nitrophenyl-beta-2-acetamido-2-deoxy-D-galactopyranoside); Penicillium oxalicum [Yamamoto 1985]
- 19.1 µmol/min/mg (crude recombinant enzyme, pH 6.0, 37°C, substrate 4-nitrophenyl N-acetyl-beta-D-glucosamine); Lactococcus lactis [Nguyen 2012]
- 2.08 µmol/min/mg (beta-NAHA-IC, substrate: p-nitrophenyl-beta-2-acetamido-2-deoxy-D-glucopyranoside); Pisum sativum [Harley 1987]
- 2.08 µmol/min/mg (substrate: p-nitrophenyl-beta-2-acetamido-2-deoxy-D-glucopyranoside, form B); Bos taurus [Kitchen 1985]
- 2.2 µmol/min/mg; Aspergillus sp. [Rattanakit 2007]
- 2.4 µmol/min/mg (Hex B); Rattus norvegicus [Hall 1992]
- 2.412 µmol/min/mg (p-nitrophenyl-N-acetyl-beta-D-glucosaminide); Trichomonas vaginalis [Sanon 2005]
- 2.432 µmol/min/mg; Trichomonas vaginalis [Sanon 2001]
- 2.64 µmol/min/mg (form II); Trigonella foenum-graecum [Bouquelet 1978]
- 2.8 µmol/min/mg (Hex A); Rattus norvegicus [Hall 1992]
- 2.82 µmol/min/mg (form I); Trigonella foenum-graecum [Bouquelet 1978]
- 200 µmol/min/mg (substrate: p-nitrophenyl-beta-2-acetamido-2-deoxy-D-glucopyranoside); Vibrio furnissii [Keyhani 1996]
- 21 µmol/min/mg; Aspergillus parasiticus [Nieder 2004]
- 21.1 µmol/min/mg (substrate: p-nitrophenyl-beta-2-acetamido-2-deoxy-D-glucopyranoside, form A); Bos taurus [Verpoorte 1972]
- 21.3 µmol/min/mg; Mugil cephalus [DeGaspari 1988]
- 214.1 µmol/min/mg; Halocynthia roretzi [Uda 1983]
- 215 µmol/min/mg (with N-acetylchitobiose as substrate, at pH 5.5 and 60°C); Streptomyces alfalfae [Lv 2019]
- 22.25 µmol/min/mg (purified native enzyme); Sotalia fluviatilis [Gomes Junior 2010]
- 23.3 µmol/min/mg (substrate: p-nirophenyl-2-acetamido-2-deoxyglucose); Bacillus sp. (in: Bacteria) [Ortiz 1972]
- 234.9 µmol/min/mg (with N-acetylchitotriose as substrate, at pH 5.5 and 60°C); Streptomyces alfalfae [Lv 2019]
- 242.6 µmol/min/mg (with N-acetylchitohexaose as substrate, at pH 5.5 and 60°C); Streptomyces alfalfae [Lv 2019]
- 25 µmol/min/mg (1468fold purified enzyme); Ostrinia furnacalis [Yang 2008]
- 25.68 µmol/min/mg (form III); Trigonella foenum-graecum [Bouquelet 1978]
- 253.9 µmol/min/mg (with N-acetylchitopentaose as substrate, at pH 5.5 and 60°C); Streptomyces alfalfae [Lv 2019]
- 262 µmol/min/mg (stage-specific enzyme); Dictyostelium discoideum [Dimond 1974]
- 27.34 µmol/min/mg; Aeromonas sp. [Lien 2007]
- 3.04 µmol/min/mg (substrate: p-nitrophenyl-beta-2-acetamido-2-deoxy-D-glucopyranoside); Tremella fuciformis [Sone 1978]
- 3.17 µmol/min/mg (beta-NAHA-IA, substrate: p-nitrophenyl-beta-2-acetamido-2-deoxy-D-glucopyranoside); Pisum sativum [Harley 1987]
- 30 µmol/min/mg; Penicillium oxalicum, Aspergillus tamarii [Nieder 2004]
- 310 µmol/min/mg (periplasmic enzyme); Candida albicans [Jenkinson 1987]
- 320 µmol/min/mg (hexosaminidase B, substrate: 4-methylumbelliferyl-2-acetamido-2-deoxy-beta-D-glucopyranoside); Homo sapiens [Dewji 1986]
- 33 µmol/min/mg (substrate: p-nitrophenyl-beta-2-acetamido-2-deoxy-D-glucopyranoside); Helicella ericetorum [Calvo 1978]
- 34 µmol/min/mg; Aspergillus flavus [Nieder 2004]
- 35.2 µmol/min/mg (low molecular weight form EII, substrate: p-nitrophenyl-beta-2-acetamido-2-deoxy-D-glucopyranoside); Mucor fragilis [Yamamoto 1986]
- 362.9 µmol/min/mg; Bombyx mori [Kimura 1976]
- 37 µmol/min/mg (purified recombinant enzyme, pH 6.0, 37°C, substrate 4-nitrophenyl N-acetyl-beta-D-glucosamine); Lactococcus lactis [Nguyen 2012]
- 395.2 µmol/min/mg (with N-acetylchitotetraose as substrate, at pH 5.5 and 60°C); Streptomyces alfalfae [Lv 2019]
- 4.36 µmol/min/mg; Serratia marcescens [Kurakake 2003]
- 4100 µmol/min/mg (extracellular enzyme); Candida albicans [Jenkinson 1987]
- 42.5 µmol/min/mg (substrate: p-nitrophenyl-beta-2-acetamido-2-deoxy-D-glucopyranoside); Mizuhopecten yessoensis [Sakai 1993]
- 44 µmol/min/mg; Trichoderma harzianum [Nieder 2004]
- 44 µmol/min/mg (isoform Am2301, with 4-nitrophenyl N-acetyl-beta-D-glucosaminide as substrate, at pH 5.0 and 37°C); Akkermansia muciniphila [Wang 2018]
- 46.7 µmol/min/mg (N-acetylglucosaminidase activity); Sus scrofa [Garcia-Alonso 1990]
- 49 µmol/min/mg; Aspergillus oryzae [Nieder 2004]
- 491 µmol/min/mg (with 4-nitrophenyl N-acetyl-beta-D-galactosaminide as substrate, at pH 5.5 and 60°C); Streptomyces alfalfae [Lv 2019]
- 5.1 µmol/min/mg (N-acetylgalactosaminidase activity); Sus scrofa [Garcia-Alonso 1990]
- 5.64 µmol/min/mg (substrate: p-nitrophenyl-beta-2-acetamido-2-deoxy-D-galactopyranoside); Acremonium persicinum [Eriquez 1979]
- 53 µmol/min/mg (substrate: p-nitrophenyl-beta-2-acetamido-2-deoxy-D-glucopyranoside); Tritrichomonas suis [Edwards 1975]
- 55 µmol/min/mg; Aspergillus flavipes [Nieder 2004]
- 56 µmol/min/mg (substrate: p-nitrophenyl-beta-2-acetamido-2-deoxy-D-glucopyranoside); Oryctolagus cuniculus [Farooqui 1980]
- 6.35 µmol/min/mg (form IV); Trigonella foenum-graecum [Bouquelet 1978]

References:
[Sone 1978] Sone, Y.; Misaki, A. Purification and characterization of beta-D-mannosidase and beta-N-acetyl-D-hexosaminidase of Tremella fuciformis (1978), J. Biochem., 83, 1135-1144.
[Frohwein 1967] Frohwein, Y.Z.; Gatt, S. Isolation of beta-N-acetylhexosaminidase, beta-N-acetylglucosaminidase, and beta-N-acetylgalactosaminidase from calf brain (1967), Biochemistry, 6, 2775-2782.
[Mommsen 1980] Mommsen, T.P. Chitinase and beta-N-acetylglucosaminidase from the digestive fluid of the spider, Cupiennius salei (1980), Biochim. Biophys. Acta, 612, 361-372.
[DeGaspari 1988] DeGaspari, R.; Li, S.C.; Li, Y.T. A GM2-specific beta-hexosaminidase from the roe of striped mullet (Mugil cephalus) (1988), J. Biol. Chem., 263, 1325-1328.
[Harley 1987] Harley, S.M.; Beevers, L. Isozymes of beta-N-acetylhexosaminidase from pea seeds (Pisum sativum L.) (1987), Plant Physiol., 85, 1118-1122.
[Yamamoto 1986] Yamamoto, K.; Tsuji, Y.; Matsushita, S.; Kumagai, H.; Tochikura, T. Purification and properties of beta-N-acetylhexosaminidase from Mucor fragilis grown in bovine blood (1986), Appl. Environ. Microbiol., 51, 1019-1023.
[Dewji 1986] Dewji, N.N.; De-Keyser, D.R.; Stirling, J.L. Purification and characterization of beta-N-acetylhexosaminidase I2 from human liver (1986), Biochem. J., 234, 157-162.
[Poulton 1985] Poulton, J.E.; Thomas, M.A.; Ottwell, K.K.; McCormick, S.J. Partial purification and characterization of a beta-N-acetylhexosaminidase from black cherry (Prunus serotina Ehrh.) seeds (1985), Plant Sci., 42, 107-114.
[Yamamoto 1985] Yamamoto, K.; Lee, K.M.; Kumagai, H.; Tochikura, T. Purification and characterization of beta-N-acetylhexosaminidase from Penicillium oxalicum (1985), Agric. Biol. Chem., 49, 611-619.
[Uda 1983] Uda, Y.; Itoh, T. Purification and characterization of beta-N-acetylhexosaminidase from the ascidian, Halocynthia roretzi (1983), J. Biochem., 93, 847-855.
[Farooqui 1980] Farooqui, A.A.; Srivastava, P.N. Isolation of beta-N-acetylhexosaminidase from rabbit semen and its role in fertilization (1980), Biochem. J., 191, 827-834.
[Potier 1979] Potier, M.; Teitelbaum, J.; Melancon, S.B.; Dallaire, L. Purification and some properties of liver and brain beta-N-acetyl-hexosaminidase S (1979), Biochim. Biophys. Acta, 566, 80-87.
[Eriquez 1979] Eriquez, L.A.; Pisano, M.A. Purification and characterization of an extracellular beta-N-acetylhexosaminidase from Paecilomyces persicinus (1979), J. Bacteriol., 137, 620-626.
[Mian 1979] Mian, N.; Herries, D.G.; Cowen, D.M.; Batte, E.A. The multiple forms and kinetic properties of the N-acetyl-beta-D-hexosaminidases from colonic tumours and mucosa of rats treated with 1,2-dimethylhydrazine (1979), Biochem. J., 177, 319-330.
[Calvo 1978] Calvo, P.; Reglero, A.; Cabezas, J.A. Purification and properties of beta-N-acetylhexosaminidase from the mollusc Helicella ericetorum Muller (1978), Biochem. J., 175, 743-750.
[Bouquelet 1978] Bouquelet, S.; Spik, G. Properties of four molecular forms of N-acetyl-beta-D-hexosaminidase isolated from germinating seeds of fenugreek (Trigonella foenum graecum) (1978), Eur. J. Biochem., 84, 551-559.
[Edwards 1975] Edwards, R.G.; Thomas, P.; Westwood, J.H. The purification and properties of a beta-N-acetylhexosaminidase from Trichomonas foetus (1975), Biochem. J., 151, 145-148.
[Li 1970] Li, S.C.; Li, Y.T. Studies on the glycosidases of jack bean meal, III. Crystallisation and properties of beta-N-acetylhexosaminidase (1970), J. Biol. Chem., 245, 5153-5160.
[Koga 1991] Koga, K.; Iwamoto, Y.; Sakamoto, H.; Hatano, K.; Sano, M.; Kato, I. Purification and characterization of beta-N-acetylhexosaminidase from Trichoderma harzianum (1991), Agric. Biol. Chem., 55, 2817-2823.
[Keyhani 1996] Keyhani, N.O.; Roseman, S. The chitin catabolic cascade in the marine bacterium Vibrio furnissii: Molecular cloning, isolation, and characterization of a periplasmic beta-N-acetylhexosaminidase (1996), J. Biol. Chem., 271, 33425-33432.
[Garcia-Alonso 1990] Garcia-Alonso, J.; Reglero, A.; Cabezas, J.A. Purification and properties of beta-N-acetylhexosaminidase A from pig brain (1990), Int. J. Biochem., 22, 645-651.
[Hall 1992] Hall, J.C.; Kochins, J.G.; Perez, F.M. Purification and characterization of N-acetyl-beta-D-hexosaminidase in different anatomical regions of the adult rat epididymis (1992), Biochem. Int., 28, 613-620.
[Miller 1993] Miller, A.L.; Norton, V.; Robertson, R.; Jenks, M.; Yeh, R.Y.; Wright, D. Light and heavy lysosomes: characterization of N-acetyl-beta-D-hexosaminidase isolatad from normal and I-cell disease lymphoblasts (1993), Glycobiology, 3, 313-318.
[Sakai 1993] Sakai, T.; Nakanishi, Y.; Kato, I. Purification and characterization of beta-N-acetyl-D-hexosaminidase from the mid-gut gland of scallop (Patinopecten yessoensis) (1993), Biosci. Biotechnol. Biochem., 57, 965-968.
[Sakai 1994] Sakai, K.; Narihara, M.; Kasama, Y.; Wakayama, M.; Moriguchi, M. Purification and characterization of thermostable beta-N-acetylhexosaminidase of Bacillus stearothermophilus CH-4 isolated from chitin-containing compost (1994), Appl. Environ. Microbiol., 60, 2911-2915.
[Koga 1996] Koga, D.; Hoshika, H.; Matsushita, M.; Tanaka, A.; Ide, A.; Kono, M. Purification and characterization of beta-N-acetylhexosaminidase from the liver of a prawn, Penaeus japonicus (1996), Biosci. Biotechnol. Biochem., 60, 194-199.
[Den Tandt 1991] Den Tandt, W.R.; Scharpe, S. Characteristics of hexosaminidase A in homogenates of white blood cells using methylumbelliferyl-N-acetyl-beta-D-glucosaminide-6-sulphate as substrate (1991), Clin. Chim. Acta, 199, 231-236.
[Iwamoto 1987] Iwamoto, T.; Okiura, T.; Sasaki, T.; Inaoka, M. Kinds of glycosidase and properties of beta-N-acetylglucosaminidase bound to mycelia of Streptomyces sp. (1987), J. Ferment. Technol., 65, 593-596.
[Kitchen 1985] Kitchen, B.J.; Masters, C.J. Purification and properties of bovine mammary gland N-acetyl-beta-D-glucosaminidase (1985), Biochim. Biophys. Acta, 831, 125-132.
[Khar 1977] Khar, A.; Anand, S.R. Studies on the glycosidases of semen. Purification and properties of beta-N-acetylglucosaminidase from bull sperm (1977), Biochim. Biophys. Acta, 483, 141-151.
[Jain 1977] Jain, R.S.; Binder, R.L.; Walz, C.; Buck, C.A.; Warren, L. Purification of beta-N-acetyl-D-glucosaminidase of the horseshoe crab by affinity chromatography (1977), J. Chromatogr., 136, 141-146.
[Kimura 1976] Kimura, S. Insect haemolymph exo-beta-N-acetylglucosaminidase from Bombyx mori (1976), Biochim. Biophys. Acta, 446, 399-406.
[Yem 1976] Yem, D.W.; Wu, H.C. Purification and properties of beta-N-acetylglucosaminidase from Escherichia coli (1976), J. Bacteriol., 125, 324-331.
[Dimond 1974] Dimond, R.L.; Loomis, W.F. Vegetative isozyme of N-acetylglucosaminidase in Dictyostelium discoideum (1974), J. Biol. Chem., 249, 5628-5632.
[Ortiz 1972] Ortiz, J.M.; Gillespie, J.B.; Berkeley, R.C.W. An exo-beta-N-acetylglucosaminidase from Bacillus subtilis B. Extraction and purification (1972), Biochim. Biophys. Acta, 289, 174-186.
[Verpoorte 1972] Verpoorte, J.A. Purification of two beta-N-acetyl-D-glucosaminidases from beef spleen (1972), J. Biol. Chem., 247, 4787-4793.
[Trimble 1982] Trimble, R.B.; Tarentino, A.L.; Evans Aumick, G.; Maley, F. endo-beta-N-Acetylglucosaminidase L from Streptomyces plicatus (1982), Methods Enzymol., 83, 603-610.
[Jenkinson 1987] Jenkinson, H.F.; Shepherd, M.G. A mutant of Candida albicans deficient in beta-N-acetylglucosaminidase (chitobiase) (1987), J. Gen. Microbiol., 133, 2097-2106.
[Taylor 2002] Taylor, G.; Jabaji-Hare, S.; Charest, P.M.; Khan, W. Purification and characterization of an extracellular exochitinase, beta-N-acetylhexosaminidase, from the fungal mycoparasite Stachybotrys elegans (2002), Can. J. Microbiol., 48, 311-319.
[Sanon 2001] Sanon, A.; Lawrence, F.; Bories, C.; Loiseau, P.M. Purification of N-acetyl-beta-D-hexosaminidase from Trichomonas vaginalis (2001), Exp. Parasitol., 97, 169-172.
[Kurakake 2003] Kurakake, M.; Goto, T.; Ashiki, K.; Suenaga, Y.; Komaki, T. Synthesis of new glycosides by transglycosylation of N-acetylhexosaminidase from Serratia marcescens YS-1 (2003), J. Agric. Food Chem., 51, 1701-1705.
[Jagadeesh 2002] Jagadeesh, B.H.; Prabha, T.N. beta-Hexosaminidase, an enzyme from ripening bell capsicum (Capsicum annuum var variata) (2002), Phytochemistry, 61, 295-300.
[Sanon 2005] Sanon, A.; Tournaire-Arellano, C.; El Hage, S.Y.; Bories, C.; Caujolle, R.; Loiseau, P.M. N-acetyl-beta-D-hexosaminidase from Trichomonas vaginalis: substrate specificity and activity of inhibitors (2005), Biomed. Pharmacother., 59, 245-248.
[Nieder 2004] Nieder, V.; Kutzer, M.; Kren, V.; Gallego, R.G.; Kamerling, J.P.; Elling, L. Screening and characterization of beta-N-acetylhexosaminidases for the synthesis of nucleotide-activated disaccharides (2004), Enzyme Microb. Technol., 34, 407-414.
[Tomiya 2006] Tomiya, N.; Narang, S.; Park, J.; Abdul-Rahman, B.; Choi, O.; Singh, S.; Hiratake, J.; Sakata, S.; Betenbaugh, M.J.; Palter, K.B.; Lee, Y.C. Purification, characterization, and cloning of a spodoptera frugiperda SF9 beta-N-acetylhexosaminidase that hydrolyzes terminal N-acetylglucosamine on N-glycan core (2006), J. Biol. Chem., 281, 19545-19560.
[Bruce 2006] Bruce, A.F.; Gounaris, K. Characterisation of a secreted N-acetyl-beta-hexosaminidase from Trichinella spiralis (2006), Mol. Biochem. Parasitol., 145, 84-93.
[Akeboshi 2007] Akeboshi, H.; Chiba, Y.; Kasahara, Y.; Takashiba, M.; Takaoka, Y.; Ohsawa, M.; Tajima, Y.; Kawashima, I.; Tsuji, D.; Itoh, K.; Sakuraba, H.; Jigami, Y. Production of recombinant beta-hexosaminidase A, a potential enzyme for replacement therapy for Tay-Sachs and Sandhoff diseases, in the methylotrophic yeast Ogataea minuta (2007), Appl. Environ. Microbiol., 73, 4805-4812.
[Lien 2007] Lien, T.S.; Yu, S.T.; Wu, S.T.; Too, J.R. Induction and purification of a thermophilic chitinase produced by Aeromonas sp. DYU-Too7 using glucosamine (2007), Biotechnol. Bioprocess Eng., 12, 610-617.
[Jacobson 2007] Jacobson, R.L.; Studentsky, L.; Schlein, Y. Glycolytic and chitinolytic activities of Phlebotomus papatasi (Diptera: Psychodidae) from diverse ecological habitats (2007), Folia Parasitol., 54, 301-309.
[Rattanakit 2007] Rattanakit, N.; Yano, S.; Plikomol, A.; Wakayama, M.; Tachiki, T. Purification of Aspergillus sp. S1-13 chitinases and their role in saccharification of chitin in mash of solid-state culture with shellfish waste (2007), J. Biosci. Bioeng., 103, 535-541.
[Scaffidi 2007] Scaffidi, A.; Stubbs, K.A.; Dennis, R.J.; Taylor, E.J.; Davies, G.J.; Vocadlo, D.J.; Stick, R.V. A 1-acetamido derivative of 6-epi-valienamine: an inhibitor of a diverse group of beta-N-acetylglucosaminidases (2007), Org. Biomol. Chem., 5, 3013-3019.
[Souza 2008] Souza, D.S.; Grossi-de-Sa, M.F.; Silva, L.P.; Franco, O.L.; Gomes-Junior, J.E.; Oliveira, G.R.; Rocha, T.L.; Magalhaes, C.P.; Marra, B.M.; Grossi-de-Sa, M.; Romano, E.; de Sa, C.M.; Kombrink, E.; Jimenez, A.V.; Abreu, L.R. Identification of a novel beta-N-acetylhexosaminidase (Pcb-NAHA1) from marine Zoanthid Palythoa caribaeorum (Cnidaria, Anthozoa, Zoanthidea) (2008), Protein Expr. Purif., 58, 61-69.
[Yang 2008] Yang, Q.; Liu, T.; Liu, F.; Qu, M.; Qian, X. A novel beta-N-acetyl-D-hexosaminidase from the insect Ostrinia furnacalis (Guenee) (2008), FEBS J., 275, 5690-5702.
[Gao 2001] Gao, Y.; Wells, L.; Comer, F.I.; Parker, G.J.; Hart, G.W. Dynamic O-glycosylation of nuclear and cytosolic proteins: cloning and characterization of a neutral, cytosolic beta-N-acetylglucosaminidase from human brain (2001), J. Biol. Chem., 276, 9838-9845.
[Choi 2009] Choi, K.H.; Seo, J.Y.; Park, K.M.; Park, C.S.; Cha, J. Characterization of glycosyl hydrolase family 3 beta-N-acetylglucosaminidases from Thermotoga maritima and Thermotoga neapolitana (2009), J. Biosci. Bioeng., 108, 455-459.
[Gomes Junior 2010] Gomes Junior, J.E.; Souza, D.S.; Nascimento, R.M.; Lima, A.L.; Melo, J.A.; Rocha, T.L.; Miller, R.N.; Franco, O.L.; Grossi-de-Sa, M.F.; Abreu, L.R. Purification and characterization of a liver-derived beta-N-acetylhexosaminidase from marine mammal Sotalia fluviatilis (2010), Protein J., 29, 188-194.
[Ryslava 2011] Ryslava, H.; Kalendova, A.; Doubnerova, V.; Skocdopol, P.; Kumar, V.; Kukacka, Z.; Pompach, P.; Vanek, O.; Slamova, K.; Bojarova, P.; Kulik, N.; Ettrich, R.; Kren, V.; Bezouska, K. Enzymatic characterization and molecular modeling of an evolutionarily interesting fungal beta-N-acetylhexosaminidase (2011), FEBS J., 278, 2469-2484.
[Chen 2011] Chen, L.; Chung, Y.; Chang, Y.; Chang, C. Characterisation of a ?-N-acetylhexosaminidase from a commercial papaya latex preparation (2011), Food Chem., 124, 1404-1410.
[Liu 2011] Liu, T.; Zhang, H.; Liu, F.; Wu, Q.; Shen, X.; Yang, Q. Structural determinants of an insect beta-N-Acetyl-D-hexosaminidase specialized as a chitinolytic enzyme (2011), J. Biol. Chem., 286, 4049-4058.
[Jiang 2011] Jiang, Y.L.; Yu, W.L.; Zhang, J.W.; Frolet, C.; Di Guilmi, A.M.; Zhou, C.Z.; Vernet, T.; Chen, Y. Structural basis for the substrate specificity of a novel {beta}-N-acetyl-hexosaminidase StrH from Streptococcus pneumoniae R6 (2011), J. Biol. Chem., 286, 43004-43012.
[Ferrara 2014] Ferrara, M.C.; Cobucci-Ponzano, B.; Carpentieri, A.; Henrissat, B.; Rossi, M.; Amoresano, A.; Moracci, M. The identification and molecular characterization of the first archaeal bifunctional exo-beta-glucosidase/N-acetyl-beta-glucosaminidase demonstrate that family GH116 is made of three functionally distinct subfamilies (2014), Biochim. Biophys. Acta, 1840, 367-377.
[Nguyen 2012] Nguyen, H.A.; Nguyen, T.H.; K?en, V.; Eijsink, V.G.; Haltrich, D.; Peterbauer, C.K. Heterologous expression and characterization of an N-acetyl-beta-D-hexosaminidase from Lactococcus lactis ssp. lactis IL1403 (2012), J. Agric. Food Chem., 60, 3275-3281.
[Bojarova 2019] Bojarova, P.; Kulik, N.; Slamova, K.; Hubalek, M.; Kotik, M.; Cvacka, J.; Pelantova, H.; Kren, V. Selective beta-N-acetylhexosaminidase from Aspergillus versicolor-a tool for producing bioactive carbohydrates (2019), Appl. Microbiol. Biotechnol., 103, 1737-1753 .
[Alteen 2016] Alteen, M.G.; Oehler, V.; Nemcovicova, I.; Wilson, I.B.; Vocadlo, D.J.; Gloster, T.M. Mechanism of human nucleocytoplasmic hexosaminidase D (2016), Biochemistry, 55, 2735-2747 .
[Wang 2018] Wang, M.; Zhang, X.Y.; Guo, R.R.; Cai, Z.P.; Hu, X.C.; Chen, H.; Wei, S.; Voglmeir, J.; Liu, L. Cloning, purification and biochemical characterization of two beta-N-acetylhexosaminidases from the mucin-degrading gut bacterium Akkermansia muciniphila (2018), Carbohydr. Res., 457, 1-7 .
[Jamek 2018] Jamek, S.B.; Muschiol, J.; Holck, J.; Zeuner, B.; Busk, P.K.; Mikkelsen, J.D.; Meyer, A.S. Loop protein engineering for improved transglycosylation activity of a beta-N-acetylhexosaminidase (2018), ChemBioChem, 19, 1858-1865 .
[Wang 2019] Wang, M.; Zheng, F.; Wang, T.; Lyu, Y.M.; Alteen, M.G.; Cai, Z.P.; Cui, Z.L.; Liu, L.; Voglmeir, J. Characterization of Stackebrandtia nassauensis GH 20 beta-hexosaminidase, a versatile biocatalyst for chitobiose degradation (2019), Int. J. Mol. Sci., 20, 1243 .
[Lv 2019] Lv, C.; Gu, T.; Xu, K.; Gu, J.; Li, L.; Liu, X.; Zhang, A.; Gao, S.; Li, W.; Zhao, G. Biochemical characterization of a beta-N-acetylhexosaminidase from Streptomyces alfalfae and its application in the production of N-acetyl-D-glucosamine (2019), J. Biosci. Bioeng., 128, 135-141 .